Signed pathway graph from Reactome. Organism: Homo sapiens.

- active caspase-3 activates or gives rise to (+) caspase-3-cleaved DFF45 (117,224):DFF40 complex; Caspase cleaved DFF45 (117)
- Histone H1 bound chromatin DNA activates or gives rise to (+) DFF40 associated with chromatin
- DFF40 associated with chromatin activates or gives rise to (+) DFF cleaved DNA
- DFFB is released or formed from caspase-3-cleaved DFF45 (117,224):DFF40 complex
- DFF40 homodimer is a complex of DFFB
- DFF45:DFF40 complex is a complex of DFFA, DFFB
- DFF45:DFF40 complex activates or gives rise to (+) Caspase cleaved DFF45 (117)
- DFF:associated with the importin-alpha:importin-beta complex is a complex of importin-alpha:importin-beta, DFF45:DFF40 complex
- DFF:associated with the importin-alpha:importin-beta complex activates or gives rise to (+) DFF:associated with the importin-alpha:importin-beta complex
- Caspase cleaved DFF45 (117) activates or gives rise to (+) caspase-3-cleaved DFF45 (117,224):DFF40 complex
- DFFA is released or formed from caspase-3-cleaved DFF45 (117,224):DFF40 complex

Genes (2): DFFA, DFFB

Pathway: Activation of DNA fragmentation factor